NAD kinase domain-containing protein 1, mitochondrial (gene NADKD1, UniProt Q4G0N4, HMDBP11848, locus 5p13.2)

Organism: Homo sapiens
EC: 2.7.1.23
Specific function: Mitochondrial NAD(+) kinase that phosphorylates NAD(+) to yield NADP(+). Can use both ATP or inorganic polyphosphate as the phosphoryl donor. Also has weak NADH kinase activity in vitro; however NADH kinase activity is much weaker than the NAD(+) kinase activity and may not be relevant in vivo.

Associated metabolites:
Adenosine triphosphate; NAD; ADP; NADP

Gene Ontology:
Biological process: NADP biosynthetic process; NAD metabolic process
Cellular component: mitochondrion
Molecular function: NAD+ kinase activity